Ect2 (MGI:MGI:95281)
GO-CAM causal activity model. Organism: Mus musculus.

Annotated activities:
- Ect2 acts causally upstream of or within cell morphogenesis [PMID 8464478]
- Ect2 has protein binding; input Rac1 [PMID 8464478]
- Ect2 has small GTPase binding; input Rhoc [PMID 8464478]